# anosmin
Organism: Homo sapiens
Source: OmniPath, functional category of intercellular communication
Parent category: cell surface ligand

Members (1):
1. ANOS1